CHMP3: pathway-derived functional interactions
Reactome functional interaction network. Organism: Homo sapiens.

- CHMP3 acts on [activation, same complex, shared input] RPS27A, UBA52, UBB, UBC.
- CHMP3 acts on [activation] ARL13B, CETN1, CFTR, EGF, EGFR, GABARAP, GABARAPL1, GABARAPL2, GRB2, HBB, HDAC6, HSPA8, IFT88, MAP1LC3A, MAP1LC3B, MAP1LC3C, PARK7, PCNT, PLIN2, PLIN3, PPIA, RNASE1, SOS1.
- CHMP3 is acted on by [catalysis, same complex, same reaction, shared input] VPS4A.
- CHMP3 is acted on by [catalysis, same complex, shared input] CHMP5, VPS4B, VTA1.
- CHMP3 is acted on by [expression control] JUN.
- CHMP3 is functionally linked, without direction, to [same complex, same reaction, shared input] MVB12A, MVB12B, TSG101, UBAP1, VPS28, VPS37A, VPS37B, VPS37C, VPS37D.
- CHMP3 is functionally linked, without direction, to [same complex, same reaction] CHMP1A.
- CHMP3 is functionally linked, without direction, to [same complex, shared input] CC2D1B, CHMP2A, CHMP2B, CHMP4A, CHMP4B, CHMP4C, CHMP6, CHMP7, IST1, LEMD2, NEDD4L, PDCD6IP, SNF8, SPAST, VPS25, VPS36.
- CHMP3 is functionally linked, without direction, to [same reaction] BECN1, GSDMD, HGS, PIK3C3, PIK3R4, UVRAG, ZFYVE28.